(8R,9S)-epoxy-(5Z,11Z,14Z)-eicosatrienoate + H2O = (8R,9R)-dihydroxy-(5Z,11Z,14Z)-eicosatrienoate
Rhea reaction RHEA:54012

Left side:
- (8R,9S)-epoxy-(5Z,11Z,14Z)-eicosatrienoate [(8R,9S)-EET(1−)]: CHEBI:131975; formula C20H31O3, charge -1; SMILES CCCCC/C=C\C/C=C\C[C@@H]1O[C@@H]1C/C=C\CCCC(=O)[O-]
- H2O [water]: CHEBI:15377; formula H2O, charge 0; SMILES O
Right side:
- (8R,9R)-dihydroxy-(5Z,11Z,14Z)-eicosatrienoate [(5Z,8R,9R,11Z,14Z)-8,9-dihydroxyicosatrienoate]: CHEBI:138008; formula C20H33O4, charge -1; SMILES CCCCC/C=C\C/C=C\C[C@@H](O)[C@H](O)C/C=C\CCCC(=O)[O-]
Reaction SMILES (left to right): CCCCC/C=C\C/C=C\C[C@@H]1O[C@@H]1C/C=C\CCCC(=O)[O-].[H]O[H]>>CCCCC/C=C\C/C=C\C[C@@H](O)[C@H](O)C/C=C\CCCC(=O)[O-]
Status: approved, chemically balanced.
Gene Ontology function: GO:0004301 epoxide hydrolase activity
Specific form of: 8,9-epoxy-(5Z,11Z,14Z)-eicosatrienoate + H2O = 8,9-dihydroxy-(5Z,11Z,14Z)-eicosatrienoate (RHEA:44048)

Literature: PMID:7840649
